MNXR175494: glycogen phosphorylase

Reaction: alpha-D-glucose 1-phosphate (MNXM1364214) + an alpha-limit dextrin (MNXM8465) = a glycogen (MNXM738128) + phosphate (MNXM9)
Not balanced or not checked.
EC numbers: 2.4.1.1 (glycogen phosphorylase)

The same reaction in each source database:
- ModelSEED rxn19864 (glycogen phosphorylase; GLYCOPHOSPHORYL-RXN.c): Phosphate + Glycogens = Glucose-1-phosphate + CPD0-971
- ModelSEED rxn27912 (glycogen phosphorylase; GLYCOPHOSPHORYL-RXN.d): Phosphate + Glycogens = Glucose-1-phosphate + CPD0-971
